# TTBK1
Organism: Homo sapiens
Modification: phosphorylation
Protein name: Tau-tubulin kinase 1

Substrates and sites (the sources may list a subunit or partner of the modifying enzyme):
APC: Ser1279 [HPRD, PhosphoSite, phosphoELM]; Ser1392 [HPRD, PhosphoSite, phosphoELM]
BID: Thr105 [HPRD, PhosphoSite, phosphoELM]; Ser110 [HPRD, phosphoELM]
CDK5: Ser159 [HPRD, PhosphoSite, phosphoELM]
CSNK1E: Ser323 [HPRD, PhosphoSite, phosphoELM]; Thr325 [HPRD, PhosphoSite, phosphoELM]; Thr334 [HPRD, PhosphoSite, phosphoELM]; Thr337 [HPRD, PhosphoSite, phosphoELM]; Ser368 [HPRD, PhosphoSite, phosphoELM]; Ser405 [HPRD, PhosphoSite, phosphoELM]; Thr407 [HPRD, PhosphoSite, phosphoELM]; Ser408 [HPRD, PhosphoSite, phosphoELM]
CTNNB1: Ser45 [HPRD, PhosphoSite, phosphoELM]
DPYSL2: Thr514 [REACH, SIGNOR, Sparser; PMID 32019603]
MAPT: Tyr197 [PhosphoSite]; Ser198 [PhosphoSite]; Ser199 [PhosphoSite]; Ser202 [PhosphoSite]; Ser416 [PhosphoSite]; Ser422 [PhosphoSite]; Thr427 [PhosphoSite]; Tyr514 [REACH, Sparser, dbPTM; PMID 32019603, 16923168]; Ser515 [REACH, SIGNOR, Sparser, dbPTM; PMID 16923168, 32019603, 32255788]; Ser516 [REACH, SIGNOR, Sparser, dbPTM; PMID 16923168, 32019603, 19413330, 19451179]; Ser519 [REACH, SIGNOR, Sparser; PMID 16923168, 32019603]; Tyr532 [PhosphoSite]; Ser533 [HPRD, PhosphoSite]; Ser534 [HPRD, PhosphoSite]; Ser537 [HPRD, PhosphoSite, phosphoELM]; Ser733 [dbPTM; PMID 16923168]; Ser739 [REACH, SIGNOR, Sparser, dbPTM; PMID 16923168, 24808823, 32019603, 32255788, 16443603, 19451179]; Thr744 [dbPTM; PMID 16923168]; Ser751 [HPRD, PhosphoSite]; Ser757 [HPRD, PhosphoSite]; Thr762 [PhosphoSite]
NFATC3: Thr204 [HPRD, PhosphoSite, phosphoELM]; Ser207 [HPRD, PhosphoSite, phosphoELM]; Thr210 [HPRD, PhosphoSite, phosphoELM]; Ser211 [HPRD, PhosphoSite, phosphoELM]; Ser215 [HPRD, PhosphoSite, phosphoELM]
PSEN2: Ser7 [HPRD, PhosphoSite, phosphoELM]; Ser9 [HPRD, PhosphoSite, phosphoELM]; Ser19 [HPRD, PhosphoSite, phosphoELM]
SLC18A2: Ser511 [HPRD, PhosphoSite, phosphoELM]; Ser513 [HPRD, PhosphoSite, phosphoELM]
TP53: Thr18 [HPRD, PhosphoSite, phosphoELM]
TUBB: Ser275 [HPRD, KEA, PhosphoSite; PMID 7556643]
TUBB2A: Ser275 [HPRD, KEA; PMID 7556643]
YWHAQ: Ser232 [HPRD, PhosphoSite, phosphoELM]